HemX protein
KEGG ortholog K02497
Symbol: hemX

## Functional classification
- KEGG Orthology (KO) > Not Included in Pathway or Brite > Unclassified: signaling and cellular processes > Structural proteins

## Genes in model organisms
- Bacillus subtilis subsp. subtilis 168: hemX

## Cross-references
- COG: COG0755

## References
- Schroder I et al. The hemX gene of the Bacillus subtilis hemAXCDBL operon encodes a membrane protein, negatively affecting the steady-state cellular concentration of HemA (glutamyl-tRNA reductase). Microbiology 140 ( Pt 4):731-40 (1994) PMID:8012594
- Petricek M et al. Cloning and characterization of the hemA region of the Bacillus subtilis chromosome. J Bacteriol 172:2250-8 (1990) PMID:2110138
